Organism: Homo sapiens
EC: 2.1.2.3; 3.5.4.10
Copies in the complex: 2

## Function
Bifunctional enzyme that catalyzes 2 steps in purine biosynthesis.

## Reactions catalysed
Inosinic acid + Water <=> Phosphoribosyl formamidocarboxamide
10-Formyltetrahydrofolate + AICAR <=> Tetrahydrofolic acid + Phosphoribosyl formamidocarboxamide

Enzyme or complex: Bifunctional purine biosynthesis protein PURH (ATIC, UniProt P31939)